PLEKHG6
Type: protein
Organism: Homo sapiens
Identifier: Q3KR16
Protein name: Pleckstrin homology domain-containing family G member 6

Targets:
1. PLEKHG6 up-regulates the activity of RAC1 as a guanine nucleotide exchange factor. PMID 32203420
2. PLEKHG6 up-regulates the activity of RHOA as a guanine nucleotide exchange factor. PMID 32203420